Organism: Homo sapiens
Source: UniProt tissue, tissue

Members (163):
1. ABCB9, ACKR3, ADAM8, ADGRE3, ADGRE5, ALCAM, ALOX15, ANPEP, APOBEC3G, ASAP2, BCL11A, BST2, CAMK1D, CARD9, CARMIL2, CCL2, CCR3, CCR4, CCR6, CCRL2, CD101, CD160, CD163, CD200R1, CD244, CD274, CD300A, CD300LF, CD302, CD53, CD84, CD86, CD8A, CD93, CDA, CEACAM3, CFH, CFI, CLC, CLEC12A, CLEC4A, CLEC4D, CLEC4E, CR1, CREB3, CRLF2, CSNK1D, CSNK1E, CYBC1, DCANP1
2. DHRS2, FCAR, FCGR2C, FCN1, FGFBP2, FGR, FUT9, GDF5, GIMAP5, HCK, HCST, HLA-E, HLA-G, HLX, HRH4, HVCN1, ICOSLG, IFNK, IL10RA, IL1RL2, IL21, IL22RA1, IL27, IL27RA, ILDR2, INSR, ISG15, ITGAM, ITGAX, KLRF1, LAIR1, LAT2, LCP1, LDAH, LILRA1, LILRA5, LILRB1, LILRB2, LILRB3, LPXN, LRRC25, LTA4H, LY86, LYN, MACIR, MAVS, MEFV, MICA, MPEG1, MR1
3. NFKBIL1, NKG7, NLRC4, NLRP12, NOD2, PAG1, PLA2G5, PLBD1, PLD3, PLD4, PLGRKT, PODXL2, PPARA, PRAM1, PSTPIP1, PTPN22, PTX4, PVRIG, PYDC1, RAET1L, RARA, RNASE6, RXRA, RXRB, S100A12, S100A8, S100A9, SELPLG, SIGLEC10, SIGLEC7, SIGLEC9, SIRPB1, SLA2, SLAMF7, SLAMF9, SLC16A1, SLC16A7, SLC46A2, SLC7A5, SLC7A6, SLC7A7, SPI1, STMP1, SWAP70, TASL, TCTA, TLR2, TLR4, TLR6, TLR8
4. TLR9, TNFRSF14, TNFRSF17, TNFSF13, TNFSF13B, TNFSF15, TREM1, TREM2, TSC22D3, UBE2K, VSTM1, VTCN1, WHR1

Category: Monocytes